Functional roles, each with the reactions it catalyses.

Phosphoenolpyruvate carboxykinase [ATP] (EC 4.1.1.49)
  ATP + Oxaloacetate <=> ADP + CO2 + Phosphoenolpyruvate (rxn00247)

The SEED subsystem above is CBSS-584.1.peg.3382.
Class: Clustering-based subsystems > clustering of 2 heat shock proteins, phosphoenolpyruvate carboxykinase and a putative hydrolase